tubulin beta class I
Class: protein
Family: Tubulins
Genes: human TUBB; mouse Tubb5; rat Tubb5

Ligands:
1. Approved drug: cabazitaxel (inhibitor, inhibition; human)
2. Approved drug: colchicine (inhibitor, inhibition; pIC50 8.0; human; PMID 16504507)
3. Approved drug: docetaxel (inhibitor, inhibition; human)
4. Approved drug: eribulin (inhibitor, inhibition; pIC50 8.2; human; PMID 21324687)
5. Approved drug: ixabepilone (inhibitor, inhibition; human)
6. Approved drug: paclitaxel (inhibitor, inhibition; pEC50 8.1; human; Mitotic cell cycle arrest in A431 cells; PMID 16377187)
7. Approved drug: vinblastine (inhibitor, inhibition, non-selective; pIC50 9.0; human)
8. Approved drug: vincristine (inhibitor, inhibition, non-selective; human)
9. RGN6024 (binding; human; PMID 40397474)